Caption: The Gear Box of Ashbya sporulation. Graphic description of the key regulatory components governing sporulation and the core set of 124 conserved sporulation specific genes. The cAMP/PKA pathway drives either vegetative growth or promotes sporulation depending on the nutrient status. High levels of alpha2 protein can lock cells in the vegetative state. For phenotypic description of mutant strains see .
Paper: Sporulation in Ashbya gossypii. Jürgen Wendland. J Fungi (Basel). 2020 Sep;6(3):157. PMC7558398, F3
Pathway figure: Gear Box of Ashbya sporulation
